# cyanide hydratase
EC 4.2.1.66
Class: Lyases > Carbon-oxygen lyases > Hydro-lyases
Systematic name: formamide hydro-lyase (cyanide-forming)
Also called: formamide dehydratase; formamide hydro-lyase

Reaction:
* formamide = cyanide + H2O

Reactions in KEGG:
* Formamide <=> Hydrogen cyanide + H2O (R01408)

Substrates:
* formamide

Products:
* cyanide; H2O

Pathways:
* Cyanoamino acid metabolism (map00460)
* Metabolic pathways (map01100)

Orthologs:
* cyanide hydratase (K10675)

History:
* EC 4.2.1.66 created 1976

References:
* Fry WE and Millar RL. Cyanide degradion by an enzyme from Stemphylium loti. Arch Biochem Biophys 151:468-74 (1972) PMID:5065258
